Caption: . A model showing PTEN/PI3K/AKT pathway with miR-22 and the regulatory loop exerted by miR-22.
Paper: miR-22 Forms a Regulatory Loop in PTEN/AKT Pathway and Modulates Signaling Kinetics. Nadav Bar, et al. PLoS One. 2010;5(5):e10859. PMC2877705, F7
Pathway figure: miR-22 Forms a Regulatory Loop in PTEN/AKT Pathway and Modulates Signaling Kinetics
